Caption: Pathway diagram of the most crucial parameters. An overview pathway diagram. The most sensitive parameters of the 6-gene SOS repair system identified by the proposed approach as shown in Table 5.
Paper: Reverse engineering gene regulatory networks: Coupling an optimization algorithm with a parameter identification technique. Yu-Ting Hsiao, et al. BMC Bioinformatics. 2014;15(Suppl 15):S8-S8. PMC4271569, F6
Pathway figure: Pathway diagram of the most crucial parameters
